Text mining of the figure suggests these Homo sapiens genes: PTEN, MDM2, MDM4, MTOR, CDKN2A, TP53, CDK4, CDK6, RB1

Caption: Simplified schematic representation of the PI3K/AKT/mTOR, RAS/RAF/MAPK, RB, and p53 pathways. RTKs activate two major pathways: the PI3K/AKT/mTOR and RAS/RAF/MAPK. PTEN inhibits the PI3K pathway, while TP53 and CDKN2A act as tumor suppressors, blocking cell cycle progression by inhibiting the Cyclin D-CDK4/6 complex and RB1-E2F activation
Paper: Rectal Cancer: Exploring Predictive Biomarkers Through Molecular Pathways Involved in Carcinogenesis. Sheila Martins, et al. Biology (Basel). 2024 Dec;13(12). PMC11673418, F1
Pathway figure: Simplified schematic representation of the PI3K/AKT/mTOR, RAS/RAF/MAPK, RB, and p53 pathways
